MNXR206009: reaction in the MetaNetX namespace

Reaction: losartan (MNXM1108372) + H(+) (MNXM1) + O2 (MNXM735438) + NADPH (MNXM738702) = Losartan-M5 (MNXM1560667) + NADP(+) (MNXM5) + H2O (WATER)
Mass and charge balanced.
Compounds:
- losartan (MNXM1108372; chebi:6541), C22H23ClN6O, charge 0, SMILES CCCCC1=NC(Cl)=C(CO)N1CC1=CC=C(C2=CC=CC=C2C2=NN=NN2)C=C1
- H(+) (MNXM1; mnx:PROTON), H, charge 1, SMILES [H+]
- O2 (MNXM735438; chebi:15379), O2, charge 0, SMILES O=O
- NADPH (MNXM738702; chebi:57783), C21H26N7O17P3, charge -4, SMILES NC(=O)C1=CN([C@@H]2O[C@H](COP(=O)([O-])OP(=O)([O-])OC[C@H]3O[C@@H](N4C=NC5=C4N=CN=C5N)[C@H](OP(=O)([O-])[O-])[C@@H]3O)[C@@H](O)[C@H]2O)C=CC1
- Losartan-M5 (MNXM1560667; vmhM:lstnm5), C22H23ClN6O2, charge 0, SMILES CCCC(O)C1=NC(Cl)=C(CO)N1CC1=CC=C(C2=CC=CC=C2[C+]2N=N[N-]N2)C=C1
- NADP(+) (MNXM5; chebi:58349), C21H25N7O17P3, charge -3, SMILES NC(=O)C1=CC=C[N+]([C@@H]2O[C@H](COP(=O)([O-])OP(=O)([O-])OC[C@H]3O[C@@H](N4C=NC5=C4N=CN=C5N)[C@H](OP(=O)([O-])[O-])[C@@H]3O)[C@@H](O)[C@H]2O)=C1
- H2O (WATER; mnx:WATER), H2O, charge 0, SMILES [H]O[H]

The same reaction in each source database:
- VMH LSTNM5hr: O2 + h + Nicotinamide adenine dinucleotide phosphate - reduced + Losartan => Water + Nicotinamide adenine dinucleotide phosphate + Losartan-M5
